isonicotinyl-NAD
Homo sapiens, Comparative Toxicogenomics Database, MeSH C525017

Interactions in context:
- EPX protein results in increased chemical synthesis of isonicotinyl-NAD (PMID 30922765)
- [EPX protein results in increased oxidation of Isoniazid] which results in increased chemical synthesis of isonicotinyl-NAD (PMID 30922765)
- [[MPO protein results in increased oxidation of Isoniazid] which results in increased chemical synthesis of Free Radicals] which results in increased chemical synthesis of isonicotinyl-NAD (PMID 26867495)
- [MPO protein results in increased oxidation of Isoniazid] which results in increased chemical synthesis of isonicotinyl-NAD (PMID 26867495)
